Organism: Phenylobacterium zucineum HLK1
EC: 1.1.1.25
Specific function: Involved in the biosynthesis of the chorismate, which leads to the biosynthesis of aromatic amino acids. Catalyzes the reversible NADPH linked reduction of 3-dehydroshikimate (DHSA) to yield shikimate (SA).
Domains: Shikimate_DH (PF01488), Shikimate_dh_N (PF08501)

## Pathways
Biosynthesis of amino acids (map01230); Biosynthesis of secondary metabolites (map01110); chorismate biosynthesis; Phenylalanine, tyrosine and tryptophan biosynthesis (map00400)

## Associated metabolites
D-Erythrose

## Gene Ontology
Biological process: cellular amino acid biosynthetic process; aromatic amino acid family biosynthetic process; chorismate biosynthetic process; shikimate metabolic process
Molecular function: NADP binding; shikimate 3-dehydrogenase (NADP+) activity

## References
PMID 18700039

Protein: Shikimate dehydrogenase (NADP(+)) (gene AROE, UniProt B4RBF7, HMDBP12937); also called SDH